THEM4 (Homo sapiens): relations recorded in Comparative Toxicogenomics Database
Gene-to-gene relations here were derived automatically, often by joining two papers through a shared chemical. They need not mean that one gene acts on the other.

THEM4 has its expression controlled by NOG [PMID 27188386].
THEM4 is affected by 17beta-estradiol [PMID 20660070]; Copper [PMID 30911355]; Glyphosate [PMID 31295307]; N(alpha)-methyl-L-tryptophan [PMID 31054353]; aristolochic acid A [PMID 33212167]; arsenite(3-) [PMID 19716837]; benzo[a]pyrene [PMID 27901495]; benzo[a]pyrene diol epoxide I [PMID 20018196]; butanal [PMID 26079696]; cadmium atom [PMID 19716837]; carbamazepine [PMID 25979313]; chelator [PMID 30911355]; copper(II) sulfate [PMID 19549813]; dorsomorphin [PMID 27188386]; doxorubicin [PMID 29803840]; entinostat [PMID 27188386]; ethyl methanesulfonate [PMID 23649840]; folic acid [PMID 21867686]; irinotecan [PMID 18927307]; methyl methanesulfonate [PMID 23649840, 26011545]; methylarsonous acid [PMID 18448484, 19716837, 20375083]; methylmercury chloride [PMID 28001369]; perfluorooctanoic acid [PMID 26879310]; phenylmercury acetate [PMID 26272509, 27188386]; progesterone [PMID 20660070].
THEM4 is affected by sodium arsenite [PMID 18448484]; sunitinib [PMID 31533062]; thimerosal [PMID 27188386]; trichostatin A [PMID 24935251]; tris(2-butoxyethyl) phosphate [PMID 29024780]; valproic acid [PMID 23179753, 24935251, 25979313, 26272509, 28001369]; vorinostat [PMID 27188386].